AAD10 (SGD:S000003916)
GO-CAM causal activity model. Organism: Saccharomyces cerevisiae S288C.

Annotated activities:
- AAD10 has aryl-alcohol dehydrogenase (NADP+) activity [PMID 10572264]
- AAD10 acts in aldehyde metabolic process [PMID 10572264]
Other statements:
- AAD10 has no recorded location [GO_REF:0000015]